Type: chemical
Organism: Homo sapiens

Targets:
- [this chemical] down-regulates the activity of CYP11B1 by chemical inhibition. PMID 21129965
- [this chemical] down-regulates the activity of CYP11B2 by chemical inhibition. PMID 21129965

Regulator: metyrapone
Identifier: CHEBI:44241